Organism: Glycine max (Soybean) (Glycine hispida)

Sub-pathway: 3,4',5-trihydroxystilbene from trans-4-coumarate
Step 1 of 2: 4-coumarate--CoA ligase 1, UniProt P31686, EC 6.2.1.12
  (E)-4-coumarate + ATP + CoA => (E)-4-coumaroyl-CoA + AMP + diphosphate [RHEA:19641]
  (E)-4-coumarate + ATP + H(+) => (E)-4-coumaroyl-AMP + diphosphate [RHEA:72419]
  (E)-4-coumaroyl-AMP + CoA => (E)-4-coumaroyl-CoA + AMP + H(+) [RHEA:72423]
  Cofactors: Mg(2+)
  Evidence for the pathway: by similarity
Step 1 of 2: 4-coumarate--CoA ligase 2, UniProt P31687, EC 6.2.1.12
  (E)-4-coumarate + ATP + CoA => (E)-4-coumaroyl-CoA + AMP + diphosphate [RHEA:19641]
  (E)-4-coumarate + ATP + H(+) => (E)-4-coumaroyl-AMP + diphosphate [RHEA:72419]
  (E)-4-coumaroyl-AMP + CoA => (E)-4-coumaroyl-CoA + AMP + H(+) [RHEA:72423]
  Cofactors: Mg(2+)
  Evidence for the pathway: by similarity

Pathway: 3,4',5-trihydroxystilbene biosynthesis (phytoalexin biosynthesis) in Glycine max (Soybean) (Glycine hispida).
